# fnrS

Organism: Escherichia coli K-12 MG1655
Source: RegulonDB 14.5
Location: 1409129-1409250, forward strand
Promoter sequences: the transcription start is the capital letter

Genes in order:
1. fnrS (b4699): small regulatory RNA FnrS

Transcription units:
- fnrS, from promoter fnrSp (sigma70), start 0 from fnrS, sequence cgccgcaaagtttgagcgaagtcaataaactctctacccattcagggcaatatctctcttGcaggtgaatgcaacgtcaag; activated by FNR; ends at a mapped terminator. Strong evidence, PMID 20075074, 31540875, 40049517.
